# formylmethanofuran dehydrogenase subunit D
KEGG ortholog K00203
Symbol: fwdD, fmdD
EC: 1.2.7.12

Reactions catalysed:
* Formylmethanofuran + 2 Oxidized ferredoxin + H2O <=> Methanofuran + 2 Reduced ferredoxin + CO2 + 2 H+ (R03015)
* Formylmethanofuran + H2O <=> Formate + Methanofuran (R08060)
* Formylmethanofuran + 2 Oxidized ferredoxin + H2O <=> Methanofuran + 2 Reduced ferredoxin + CO2 + 2 H+ (R11743)

Pathways:
* Methane metabolism (map00680)
* Metabolic pathways (map01100)
* Microbial metabolism in diverse environments (map01120)
* Carbon metabolism (map01200)

Modules:
* Methanogenesis, CO2 => methane (M00567)

Functional classification:
* Enzymes > 1. Oxidoreductases > 1.2  Acting on the aldehyde or oxo group of donors > 1.2.7  With an iron-sulfur protein as acceptor > 1.2.7.12  formylmethanofuran dehydrogenase

Cross-references:
* COG: COG1153
* GO: 0018493

References:
* Hochheimer A et al. The tungsten formylmethanofuran dehydrogenase from Methanobacterium thermoautotrophicum contains sequence motifs characteristic for enzymes containing molybdopterin dinucleotide. Eur J Biochem 234:910-20 (1995) PMID:8575452
* Vorholt JA et al. A polyferredoxin with eight [4Fe-4S] clusters as a subunit of molybdenum formylmethanofuran dehydrogenase from Methanosarcina barkeri. Eur J Biochem 236:309-17 (1996) PMID:8617280
